RHEB: innate immunity interactions
Curated in InnateDB. Organism: Homo sapiens.

- ATM interacts with RHEB (physical association). pull down, kidney cell line, PMID 15854902; affinity chromatography technology, PMID 15854902
- BNIP3L interacts with RHEB (physical association). two hybrid, PMID 17928295
- BRAF interacts with RHEB (physical association). coimmunoprecipitation, kidney cell line, PMID 15150271; anti tag coimmunoprecipitation, ovary cell line, PMID 12214276
- FKBP8 interacts with RHEB (physical association). anti tag coimmunoprecipitation, kidney cell line, PMID 18676370; pull down, PMID 18658153; affinity chromatography technology, PMID 17991864
- MLST8 interacts with RHEB (physical association). anti tag coimmunoprecipitation, kidney cell line, PMID 15878852; pull down, kidney cell line, PMID 17470430; pull down, kidney cell line, PMID 15854902
- RHEB interacts with ATR (physical association). pull down, kidney cell line, PMID 15854902; affinity chromatography technology, PMID 15854902
- RHEB interacts with BNIP3 (physical association). two hybrid, PMID 17928295
- RHEB interacts with Bnip3 (physical association). two hybrid, PMID 17928295
- RHEB interacts with MTOR (physical association). pull down, kidney cell line, PMID 15854902; pull down, kidney cell line, PMID 18550814; anti tag coimmunoprecipitation, kidney cell line, PMID 16098514; anti tag coimmunoprecipitation, kidney cell line, PMID 15878852; pull down, kidney cell line, PMID 17470430; affinity chromatography technology, PMID 15854902; affinity chromatography technology, PMID 16915281; affinity chromatography technology, PMID 15772076; affinity chromatography technology, PMID 18550814; affinity chromatography technology, PMID 16098514
- RHEB interacts with PLD1 (physical association). pull down, kidney cell line, PMID 18550814; affinity chromatography technology, PMID 18550814
- RHEB interacts with RABAC1 (physical association). two hybrid, PMID 17928295
- RHEB interacts with RPTOR (physical association). pull down, kidney cell line, PMID 15854902; anti tag coimmunoprecipitation, kidney cell line, PMID 15878852; pull down, kidney cell line, PMID 17470430; affinity chromatography technology, PMID 15854902; affinity chromatography technology, PMID 24337580
- RHEB interacts with TSC2 (physical association). pull down, kidney cell line, PMID 15854902; affinity chromatography technology, PMID 12842888; affinity chromatography technology, PMID 15854902